linamarin degradation

Source: MetaCyc pathway diagram

Processes:
1. linamarin + H2O => 2-hydroxy-2-methylpropanenitrile + D-glucopyranose
   catalysed by: linamarase [plant-type cell wall] (inhibited by p-nitrothiophenyl-β-D-glucopyranoside [plant-type cell wall], isopropyl-β-D-thioglucopyranoside [plant-type cell wall], N-bromoacetyl-β-D-glucopyranosylamine [plant-type cell wall], D-glucono-1,5-lactone [plant-type cell wall], Hg2+ [plant-type cell wall]); linamarase (inhibited by Fe3+, ferric chloride); β-glucosidase (linamarase subunit II, linamarase subunit I) (inhibited by D-glucono-1,5-lactone); β-glucosidase
2. 2-hydroxy-2-methylpropanenitrile => acetone + hydrogen cyanide
   catalysed by: (S)-hydroxynitrile lyase; acetone cyanohydrin lyase (cyanide forming) (needs or is activated by mercuric chloride, p-chloromercuribenzoate)

Identifier: PWY-3121
